GTP cyclohydrolase I (EC 3.5.4.16): catalytic mechanism

GTP cyclohydrolase I catalyses the complex reaction which converts GTP to dihydroneopterin triphosphate. This is the first step of a pathway, which in plants and micro-organisms leads to tetrahydrofolate production, and in animals leads to tetrahydrobiopterin production. Tetrahydrobiopterin is biologically important as it serves as a cofactor in the production of catecholamines and nitric oxide. Genetic defects in GTP cyclohydrolase can therefore lead to severe neurological disorders. Enzymes involved in the formation of tetrahydrofolate are also important anti-infection drug targets. Allosteric enzyme. Activity is modulated by K+, divalent cations, UTP, and tetrahydrobiopterin. Tetrahydrobiopterin is an inhibitor of this enzyme.
Reference protein: GTP cyclohydrolase 1, folE (P0A6T5) of Escherichia coli (strain K12)
Reaction: GTP(4-) (CHEBI:37565) + water (CHEBI:15377) => formic acid (CHEBI:30751) + 7,8-dihydroneopterin 3'-triphosphate(4-) (CHEBI:58462)

Mechanism proposal 1 (rating 3 of 3): GTP cyclohydrolase I contains an essential zinc cation, thought to act as a Lewis acid, activating a water molecule towards hydrolytic opening of the imidazole ring of GTP. Three residues, Cys110, Cys181, His112 coordinate to this metal, with one vacant coordination position available to the hydrolytic water. The reaction is initiated by His179, which acts as an acid and donates a proton to N7. The positively charged ring is now susceptible to nucleophilic attack at C8 by a water molecule. His112 protonates the bridging O of the furanose ring which leads to the opening of the furanose ring. Amadori rearrangement of this intermediate and proton abstraction by a base thought to be Ser135 leads to another intermediate. The last stage of the reaction, the closure of the pterin ring system is thought to be non-enzymatically catalysed either on the protein surface, or in solution.
Step 1. Zinc activated water initiates a nucleophilic attack on the C8 of the substrate in an aromatic addition reaction. The nitrogen, N7, which receives the lone pair of electrons gains a proton from His112.
Step 2. His179 deprotonates the added hydroxyl group, cleaving the C8-N9 bond in an elimination which results in the cleavage of the C1-O4 bond in the ribose ring and concomitant deprotonation of His112 by O4.
Step 3. His112 deprotonates the newly formed hydroxyl group, which initiates the reformation of the ribose ring in a nucleophilic addition reaction, which causes the N9 to deprotonate His179.
Step 4. His179 acts as a general base, deprotonating water, which is activated by zinc, this hydroxide then initiates a nucleophilic attack on the amide carbon of the intermediate in a substitution reaction which eliminates formate.
Step 5. First step in the Amadori Rearrangement. His112 donates a proton to the intermediate.
Step 6. Second step of the Amadori Rearrangement . Tautomerisation of the N=C-C bonds.
Step 7. Next step of the Amadori Rearrangement. Keto-enol tautomerisation.
Step 8. Final step of the Amadori Rearrangement. N7 initiates a nucleophilic attack on the carbonyl carbon, forming the new six-membered ring.
Step 9. Water is eliminated, forming a new double bond which extends the conjugation across the molecule.
Step 10. Inferred return step in which His179 and 112 are reprotonated from bulk solvent water molecules, and the activated water molecule zinc ligand is regenerated.
Chemical components: intramolecular nucleophilic addition, cyclisation, bimolecular elimination, bimolecular nucleophilic substitution, overall product formed, keto-enol tautomerisation, aromatic bimolecular nucleophilic addition, rate-determining step, unimolecular elimination by the conjugate base, decyclisation, overall reactant used, intramolecular rearrangement, intermediate formation, proton transfer, intramolecular elimination
References: (PMID:11087827); (PMID:16115872); (PMID:11056154); (PMID:9774432); (PMID:12559918); (PMID:7663943); doi:10.5483/bmbrep.2002.35.3.255; (PMID:23457054); (PMID:16169877)

Catalytic residues:
- His114 (His113 in PDB 1fbx chain A, CATH 3.30.1130.10): metal ligand
- His180 (His179 in PDB 1fbx chain A, CATH 3.30.1130.10): hydrogen bond acceptor, hydrogen bond donor, proton acceptor, proton donor
- Glu112 (Glu111 in PDB 1fbx chain A, CATH 3.30.1130.10): electrostatic stabiliser, hydrogen bond acceptor
- His113 (His112 in PDB 1fbx chain A, CATH 3.30.1130.10): hydrogen bond acceptor, hydrogen bond donor, proton acceptor, proton donor
- Gln152 (Gln151 in PDB 1fbx chain A, CATH 3.30.1130.10): electrostatic stabiliser, hydrogen bond acceptor
- Cys111 (Cys110 in PDB 1fbx chain A, CATH 3.30.1130.10): metal ligand
- Cys182 (Cys181 in PDB 1fbx chain A, CATH 3.30.1130.10): metal ligand
